Text mining of the figure suggests these Caenorhabditis elegans genes: lipl-1, lbp-8, ech-9, nhr-234, ahr-1, nhr-8

Caption: Predicted mechanism by which remofuscin extends the C. elegans lifespan. A lysosomal lipase, LIPL-1, activates lipid catabolism, similar to that in a diet restriction (DR)-like state, thereby decreasing the ROS levels and subsequently activating the xenobiotic detoxification process. This sequence ultimately extends the lifespan of remofuscin-treated C. elegans. The broken line shows the predicted route based on the previously reported pathway.
Paper: Remofuscin induces xenobiotic detoxification via a lysosome-to-nucleus signaling pathway to extend the Caenorhabditis elegans lifespan. Miae Oh, et al. Sci Rep. 2022;12:7161. PMC9064964, F6
Pathway figure: Remofuscin induces xenobiotic detoxification via a lysosome-to-nucleus signaling pathway to extend the Caenorhabditis elegans lifespan
